Ferrocytochrome c3 (cpd12159) in ModelSEED biochemistry

Synonyms: Reduced cytochrome c3

KEGG C02684

Formed in:
- 2 H2 + Ferricytochrome c3 <=> 4 H+ + Ferrocytochrome c3 (rxn06557, EC 1.12.2.1)
- H2S2O3 + Cytochrome c3 <=> Sulfite + H2S + Ferrocytochrome c3 (rxn06846, EC 2.8.1.5)